Organism: Rickettsia rickettsii (strain Iowa)

Member: 7-cyano-7-deazaguanine synthase, gene queC (RrIowa_1274), UniProt B0BUW5, EC 6.3.4.20
  7-carboxy-7-carbaguanine + NH4(+) + 2 ATP => 7-cyano-7-carbaguanine + 2 AMP + 2 diphosphate + 2 H(+) [RHEA:27982]
  7-carboxy-7-carbaguanine + ATP + H(+) => 7-carboxyadenylyl-7-carbaguanine + diphosphate [RHEA:85175]
  7-carboxyadenylyl-7-carbaguanine + NH4(+) => 7-amido-7-carbaguanine + AMP + 2 H(+) [RHEA:85179]
  7-amido-7-carbaguanine + ATP => 7-iminomethyladenylyl-7-carbaguanine + diphosphate [RHEA:85183]
  7-iminomethyladenylyl-7-carbaguanine => 7-cyano-7-carbaguanine + AMP + H(+) [RHEA:85187]
  Cofactors: Zn(2+)
  Evidence for the pathway: by sequence model

Pathway: 7-cyano-7-deazaguanine biosynthesis (purine metabolism) in Rickettsia rickettsii (strain Iowa).
